(4S,7R)-4-Isopropenyl-7-methyl-2-oxo-oxepanone (cpd08268) in ModelSEED biochemistry

formula C10H16O2, charge 0, mass 168.0; SMILES C=C(C)[C@H]1CC[C@@H](C)OC(=O)C1; InChIKey DNWZWUWUDAGNJB-BDAKNGLRSA-N

Synonyms: (4S,7R)-4-isopropenyl-7-methyloxepan-2-one; (4S,7R)-7-methyl-4-(1-methylethen-1-yl)oxepan-2-one; (4S,7R)-7-methyl-4-(1-methylethenyl)oxepan-2-one; (4S,7R)-7-methyl-4-(prop-1-en-2-yl)oxepan-2-one; 4-Isopropenyl-7-methyloxepan-2-one

KEGG C11414; MetaCyc CPD-10064; ChEBI 233

Formed in:
- (1R,4S)-Iso-dihydrocarvone => (4S,7R)-4-Isopropenyl-7-methyl-2-oxo-oxepanone (rxn04253, EC 1.14.13.105)
- NADPH + O2 + H+ + (1R,4S)-Iso-dihydrocarvone => H2O + NADP + (4S,7R)-4-Isopropenyl-7-methyl-2-oxo-oxepanone (rxn39703)
Consumed in:
- (4S,7R)-4-Isopropenyl-7-methyl-2-oxo-oxepanone => (3S)-6-Hydroxy-3-isopropenyl-heptanoate (rxn04258)
- H2O + (4S,7R)-4-Isopropenyl-7-methyl-2-oxo-oxepanone => H+ + (3S)-6-Hydroxy-3-isopropenyl-heptanoate (rxn14136, EC 3.1.1.83)
- H2O + (4S,7R)-4-Isopropenyl-7-methyl-2-oxo-oxepanone => H+ + (3S,6R)-6-hydroxy-3-isopropenyl-heptanoate (rxn25540, EC 3.1.1.83)